CSC1 (TC 1.A.17)
Organism: Homo sapiens
Source: UniProt family, family

Members (3):
- TMEM63A, TMEM63B, TMEM63C